A compound

Properties
* Formula: C22H22N2O7
* Exact mass: 426.1427
* Mol weight: 426.42

Reactions
* this compound + Oxygen + NADPH + H+ <=> 5a,11a-Dehydrotetracycline + NADP+ + H2O (R04060, EC 1.14.13.38)
* 4-Amino-anhydrotetracycline + 2 S-Adenosyl-L-methionine <=> this compound + 2 S-Adenosyl-L-homocysteine (R09191, EC 2.1.1.335)
* S-Adenosyl-L-methionine + 4-Methylamino-4-de(dimethylamino)anhydrotetracycline <=> S-Adenosyl-L-homocysteine + this compound (R11521, EC 2.1.1.335)

Pathways
* Tetracycline biosynthesis (map00253)
* Biosynthesis of type II polyketide products (map01057)
* Metabolic pathways (map01100)
* Biosynthesis of secondary metabolites (map01110)

Modules
* Tetracycline/oxytetracycline biosynthesis, pretetramide => tetracycline/oxytetracycline (M00780)
* Chlortetracycline biosynthesis, pretetramide => chlortetracycline (M00823)

Classification
* Lipids > PK  Polyketides > PK07 Linear tetracyclines

Name of this compound: Anhydrotetracycline
KEGG compound C02811

Cross-references
* PubChem: 5761
* PDB-CCD: TDC[PDBj]
* NIKKAJI: J114.616E
